an [arsenite methyltransferase] (cpd48621) in ModelSEED biochemistry

formula C9H18N3O6R6S3, charge 3; SMILES *[NH2+][C@@H](CS)C(=O)O*.*[NH2+][C@@H](CS)C(=O)O*.*[NH2+][C@@H](CS)C(=O)O*

MetaCyc Arsenite-methyltransferases

Formed in:
- H2O + H+ + a dimethylarsenite-[arsenite methyltransferase] <=> DMAIII + an [arsenite methyltransferase] (rxn57777)
- S-Adenosyl-L-methionine + Red-Thioredoxin + a dimethylarsenite-[arsenite methyltransferase] <=> S-Adenosyl-homocysteine + Ox-Thioredoxin + trimethylarsine + an [arsenite methyltransferase] (rxn58063)
- 2 H2O + 2 H+ + a methylarsenite-[arsenite methyltransferase] <=> Methylarsonite + an [arsenite methyltransferase] (rxn58168)
Consumed in:
- monomethylarsino-diglutathione + an [arsenite methyltransferase] <=> 2 GSH + 2 H+ + a methylarsenite-[arsenite methyltransferase] (rxn57385)
- arsenic triglutathione + an [arsenite methyltransferase] <=> 3 GSH + 3 H+ + an arsenite-[arsenite methyltransferase] (rxn57833)